MNXR133625: N-acetylgalactosaminyl-proteoglycan 3-beta-glucuronosyltransferase

Reaction: UDP-N-acetyl-alpha-D-galactosamine + Chondroitin sulfate = UDP + Unknown
Not balanced or not checked.
Compounds:
- UDP-N-acetyl-alpha-D-galactosamine (MNXM1100890; chebi:67138), C17H25N3O17P2, charge -2, SMILES CC(=O)N[C@H]1[C@@H](OP(=O)([O-])OP(=O)([O-])OC[C@H]2O[C@@H](N3C=CC(=O)NC3=O)[C@H](O)[C@@H]2O)O[C@H](CO)[C@H](O)[C@@H]1O
- Chondroitin sulfate (MNXM736613; sabiorkM:5156), C14H21NO14S*2, charge 0, SMILES [*]OC1OC(COS(=O)(=O)O)C(O)C(OC2OC(C(=O)O)C([*])C(O)C2O)C1NC(C)=O
- UDP (MNXM1102128; chebi:58223), C9H11N2O12P2, charge -3, SMILES O=C1C=CN([C@@H]2O[C@H](COP(=O)([O-])OP(=O)([O-])[O-])[C@@H](O)[C@H]2O)C(=O)N1
- Unknown (MNXM1104963; sabiorkM:7)
EC numbers: 2.4.1.226 (N-acetylgalactosaminyl-proteoglycan 3-beta-glucuronosyltransferase)

The same reaction in each source database:
- SABIO-RK 8015: UDP-N-acetyl-D-galactosamine + Chondroitin sulfate = Unknown + UDP
